RPS31 (SGD:S000004157)
GO-CAM causal activity model. Organism: Saccharomyces cerevisiae S288C.

Annotated activities:
- RPS31 acts in ribosomal small subunit assembly [PMID 9830035]
- RPS31 acts in maturation of SSU-rRNA from tricistronic rRNA transcript (SSU-rRNA, LSU-rRNA,5S) [PMID 2538753]
- RPS31 acts in ribosome biogenesis [PMID 16246728]
- RPS31 has protein tag activity [PMID 2538753]
- RPS31 has structural constituent of ribosome [PMID 385049]
- RPS31 has zinc ion binding [PMID 30358795]
Other statements:
- RPS31 (located in cytoplasm) [PMID 11914276]
- RPS31 (part of cytosolic small ribosomal subunit) [PMID 385049]